hsa-miR-146b-5p
Mus musculus, miRTarBase

Content: experimentally tested microRNA to target interactions; genes are those of the organism named

Repressed targets with strong evidence (2):
- Scube2 (signal peptide, CUB domain, EGF-like 2): Luciferase reporter assay, qRT-PCR, Other; PMID 21305051
- Card10 (caspase recruitment domain family, member 10): Luciferase reporter assay, qRT-PCR, Other; PMID 21305051
